MNXR152220: Murein lytic transglycosylase (murein4px4p4p) (periplasm)

Reaction: H(+) + two disacharide linked murein units, tetrapeptide crosslinked tetrapeptide (A2pm->D-ala) (middle of chain) + N-Acetyl-D-glucosamine(anhydrous)N-Acetylmuramyl-tetrapeptide = three disacharide linked murein units (tetrapeptide crosslinked tetrapeptide (A2pm->D-ala), one uncrosslinked tetrapaptide) (middle of chain)
Mass and charge balanced.
Compounds:
- H(+) (MNXM1; mnx:PROTON), H, charge 1, SMILES [H+]
- two disacharide linked murein units, tetrapeptide crosslinked tetrapeptide (A2pm->D-ala) (middle of chain) (MNXM737824; metacycM:CPD0-2270), C74H111N14O39, charge -5, SMILES CC(=O)NC1=COC(CO)C2OC3OC(CO)C(OC4OC(CO)C(OC5OC(CO)C(O)C(O)C5NC(C)=O)C(OC(C)C(=O)NC(C)C(=O)NC(CCC(=O)[O-])C(=O)NC(CCCC(N)C(=O)[O-])C(=O)NC(C)C(=O)NC(C(=O)[O-])CCCC(C(=O)NC(C)C(=O)[O-])NC(=O)C(CCC(=O)[O-])NC(=O)C(C)NC(=O)C(C)OC12)C4NC(C)=O)C(O)C3NC(C)=O
- N-Acetyl-D-glucosamine(anhydrous)N-Acetylmuramyl-tetrapeptide (MNXM739017; biggM:anhgm4p), C37H57N7O20, charge -2, SMILES CC(=O)NC1=COC(CO)C(OC2OC(CO)C(O)C(O)C2NC(C)=O)C1OC(C)C(=O)NC(C)C(=O)NC(CCC(=O)[O-])C(=O)NC(CCCC([NH3+])C(=O)[O-])C(=O)NC(C)C(=O)[O-]
- three disacharide linked murein units (tetrapeptide crosslinked tetrapeptide (A2pm->D-ala), one uncrosslinked tetrapaptide) (middle of chain) (MNXM87122; metacycM:CPD0-2266), C111H169N21O59, charge -6, SMILES CC(=O)NC1=COC(CO)C2OC3OC(CO)C(OC4OC(CO)C(OC5OC(CO)C(OC6OC(CO)C(OC7OC(CO)C(O)C(O)C7NC(C)=O)C(OC(C)C(=O)NC(C)C(=O)NC(CCC(=O)[O-])C(=O)NC(CCCC([NH3+])C(=O)[O-])C(=O)NC(C)C(=O)[O-])C6NC(C)=O)C(O)C5NC(C)=O)C(OC(C)C(=O)NC(C)C(=O)NC(CCC(=O)[O-])C(=O)NC(CCCC([NH3+])C(=O)[O-])C(=O)NC(C)C(=O)NC(C(=O)[O-])CCCC(C(=O)NC(C)C(=O)[O-])NC(=O)C(CCC(=O)[O-])NC(=O)C(C)NC(=O)C(C)OC12)C4NC(C)=O)C(O)C3NC(C)=O

The same reaction in each source database:
- BiGG MLTGY4pp (Murein lytic transglycosylase (murein4px4p4p) (periplasm)): N-Acetyl-D-glucosamine(anhydrous)N-Acetylmuramyl-tetrapeptide + Two disacharide linked murein units, tetrapeptide corsslinked tetrapeptide (A2pm->D-ala) (middle of chain) = Three disacharide linked murein units (tetrapeptide crosslinked tetrapeptide (A2pm->D-ala), one uncrosslinked tetrapaptide) (middle of chain)
